AK2
Organism: Homo sapiens
Identifier: P54819
Protein name: Adenylate kinase 2, mitochondrial

Regulation collected from pathway and interaction resources:
- MYC (Myc proto-oncogene protein) activates AK2 [SPIKE; PMID 17093053]
- Signalling regulators without a cited paper, each activates AK2: CSNK1E, MAP2K7, SYK [Wang]
- AR (Androgen receptor) regulates transcription of AK2 [HTRIdb; PMID 20610535]
- HIF1A (Hypoxia-inducible factor 1-alpha) regulates transcription of AK2 [HOCOMOCO, HTRIdb, PAZAR, DoRothEA confidence C; PMID 19828020]

Intercellular roles and location: intracellular
NetPath pathways: Advanced glycation end-products (AGE/RAGE)